MNXR191684: reaction in the MetaNetX namespace

Reaction: nitric oxide (MNXM1107902) + formaldehyde (MNXM1364673) + methylamine (MNXM255) = N-nitrosodimethylamine (MNXM63897) + H2O (WATER)
Not balanced or not checked.
Compounds:
- nitric oxide (MNXM1107902; chebi:16480), NO, charge 0, SMILES [N]=O
- formaldehyde (MNXM1364673; chebi:16842), CH2O, charge 0, SMILES [H]C([H])=O
- methylamine (MNXM255; chebi:59338), CH6N, charge 1, SMILES [H]C([H])([H])[N+]([H])([H])[H]
- N-nitrosodimethylamine (MNXM63897; chebi:35807), C2H6N2O, charge 0, SMILES CN(C)N=O
- H2O (WATER; mnx:WATER), H2O, charge 0, SMILES [H]O[H]

The same reaction in each source database:
- MetaCyc RXN-17574: N-nitrosodimethylamine + H2O => formaldehyde + methylamine + nitric oxide
- ModelSEED rxn47276: H2O + Dimethylnitrosamine = Formaldehyde + Methanamine + NO
